Ortholog: DNA helicase IV
KEGG ortholog K03658
Symbol: helD
EC: 5.6.2.4

[Functional classification]
  KEGG Orthology (KO) > Brite Hierarchies > Protein families: genetic information processing > DNA repair and recombination proteins
  Enzymes > 5. Isomerases > 5.6  Isomerases altering macromolecular conformation > 5.6.2  Enzymes altering nucleic acid conformation > 5.6.2.4  DNA 3'-5' helicase
  DNA repair and recombination proteins > Prokaryotic type > Other factors with a suspected DNA repair function > DNA helicases

[Genes in model organisms]
  Escherichia coli K-12 MG1655: helD

[Cross-references]
  COG: COG0210
  GO: 0043138

[References]
  Dubaele S et al. Study of the ATP-binding site of helicase IV from Escherichia coli. Biochem Biophys Res Commun 341:828-36 (2006) doi:10.1016/j.bbrc.2006.01.040
  Buljubasic M et al. RecF recombination pathway in Escherichia coli cells lacking RecQ, UvrD and HelD helicases. DNA Repair (Amst) 11:419-30 (2012) doi:10.1016/j.dnarep.2012.01.011
